Pathway figure: Formation of MEVs, their uptake and intracellular signaling
Paper: Exploiting the role of milk extracellular vesicles: a comprehensive analysis on isolation methods, characterization, surface modifications, and their therapeutic applications. Mahananda R. Prabhu, et al. J Nanobiotechnology. 2026;24(NA). PMC13020330, F3
Automatic matches of the figure's words to Homo sapiens gene names (unchecked): RALA, RALB, AGFG1, RAB10, RAB11A, RAB11B, RAB12, RAB13, RAB14, RAB15, RAB17, RAB18, RAB19, RAB1A, RAB1B, RAB1C, RAB20, RAB21, RAB22A, RAB23, RAB24, RAB25, RAB26, RAB27A, RAB27B, RAB28, RAB2A, RAB2B, RAB30, RAB31, RAB32, RAB33A, RAB33B, RAB34, RAB35, RAB36, RAB37, RAB38, RAB39A, RAB39B, RAB3A, RAB3B, RAB3C, RAB3D, RAB40A, RAB40AL, RAB40B, RAB40C, RAB41, RAB42, RAB43, RAB44, RAB4A, RAB4B, RAB5A, RAB5B, RAB5C, RAB6A, RAB6B, RAB6C, RAB7A, RAB7B, RAB29, RAB8A, RAB8B, RAB9A, RAB9B, RABL2A, RABL2B, RABL3, IFT22, GDF1, RNH1, PPP1R13L, SHC3, SNAR-E

Caption: Formation of MEVs, their uptake and intracellular signaling. Summarising MEV biogenesis, the major receptor-mediated uptake pathways, and subsequent intracellular signalling events. This figure provides an integrated schematic of the essential stages involved in MEV biology from their origin within cells to their functional impact on host target cells
